Reaction: 3-dehydro-L-gulonate-6-phosphate carboxy-lyase
KEGG reaction R07125

Equation
3-Dehydro-L-gulonate 6-phosphate + H+ <=> L-Xylulose 5-phosphate + CO2

Compounds
* CO2 (C00011, CO2)
* H+ (C00080, H)
* L-Xylulose 5-phosphate (C03291, C5H11O8P)
* 3-Dehydro-L-gulonate 6-phosphate (C14899, C6H11O10P)

Substrate-product pairs
* L-Xylulose 5-phosphate / 3-Dehydro-L-gulonate 6-phosphate (RC01721)

Pathways
* Pentose and glucuronate interconversions (map00040)
* Ascorbate and aldarate metabolism (map00053)
* Metabolic pathways (map01100)
* Microbial metabolism in diverse environments (map01120)

Modules
* Ascorbate degradation, ascorbate => D-xylulose-5P (M00550)

Enzymes
* 3-dehydro-L-gulonate-6-phosphate decarboxylase (EC 4.1.1.85)

Orthologs
* 3-dehydro-L-gulonate-6-phosphate decarboxylase (ulaD, sgaH, K03078): E. coli sgbH, ulaD

Cross-references
* RHEA: 14356
